Rps2: innate immunity interactions
Curated in InnateDB. Organism: Mus musculus.

- Complex of 291 interactors (physical association; G3bp1 rna, Mug1 rna, Sepsecs rna, Kif24 rna, Rtn3 rna, Tmem210 rna, Bpifb5 rna, Bcas1 rna, Mamld1 rna, 4933411K16Rik rna, Mfge8 rna, Tead3 rna, Cope rna, P4htm rna, Dnttip1 rna, Rab11fip2 rna, Dnajc10 rna, Src rna, Fbxo28 rna, Fstl4 rna, Mrpl15 rna, Zc3h10 rna, Mob3b rna, Mt4 rna, Bdkrb1 rna, Hmox1 rna, 6030452D12Rik rna, Ubr3 rna, Ikbke rna, Ctnna1 rna, Dcaf7 rna, Kndc1 rna, Camk1g rna, Dcaf5 rna, Hira rna, Ranbp2 rna, Kpnb1 rna, Mink1 rna, BC025446 rna, 1700019G17Rik rna, Ddx17 rna, Taar9 rna, Pgf rna, Mapk8ip2 rna, Rps2 rna, Slc25a4 rna, Chid1 rna, Slc25a1 rna, Pycrl rna, Tmprss3 rna, Gm6460 rna, Draxin rna, Tnxb rna, Fus rna, Rangap1 rna, Stk17b rna, Gtpbp6 rna, Fgfr4 rna, Miox rna, 2310061C15Rik rna, Tnrc6c rna, Nlrc5 rna, Epn1 rna, Dlst rna, Neu1 rna, Asb13 rna, Rere rna, Luc7l2 rna, Srsf1 rna, Ccnc rna, Ebf4 rna, Chd4 rna, Mknk2 rna, Hadh rna, Scarf2 rna, 2310036O22Rik rna, Acsf2 rna, Cxcr4 rna, Ddi2 rna, Mtch2 rna, Zfp692 rna, Ifngr2 rna, March6 rna, Rundc3a rna, Snhg3 rna, Kpna2 rna, Sox15 rna, BC005537 rna, Hdac10 rna, Pcsk7 rna, Npm3 rna, Pfkl rna, Gabarap rna, Serpina10 rna, Ddx51 rna, Sdk2 rna, Csnk1g2 rna, Pi4ka rna, Rnf115 rna, Sumo3 rna, Gnpat rna, Masp2 rna, Tbrg4 rna, Vamp2 rna, Sdf2l1 rna, Alg9 rna, Cth rna, Parvg rna, Tssk5 rna, Sh3rf1 rna, Zranb2 rna, Sec24c rna, Recql5 rna, Psmd6 rna, Parl rna, Rsl24d1 rna, Rnf5 rna, Mdn1 rna, Rab4b rna, Rexo1 rna, Thumpd3 rna, Atp13a2 rna, Pou2af1 rna, Timm23 rna, Chd3 rna, Tmbim6 rna, Ifrd2 rna, Srsf5 rna, Gnas rna, Smg5 rna, Hnrnpab rna, Mal rna, Pex19 rna, Srpr rna, Rnf4 rna, Olfr1163 rna, Traf2 rna, Bap1 rna, Aspa rna, Shisa5 rna, Acaca rna, Ddx50 rna, Olfr684 rna, Rbx1 rna, Coq6 rna, Dtnb rna, Eif4g1 rna, Morc2a rna, Opn5 rna, Anapc2 rna, Lrrc33 rna, Rabggtb rna, Pdia6 rna, Tcf3 rna, Glt8d1 rna, Wdr61 rna, Inhbb rna, Adnp2 rna, Ilf3 rna, Ubp1 rna, Ranbp3 rna, R3hdm1 rna, Mcm7 rna, Xrn2 rna, Hiat1 rna, Mcm4 rna, Pa2g4 rna, P2rx4 rna, Dand5 rna, Slc29a1 rna, Elovl1 rna, Ccna2 rna, Rbm38 rna, Dtymk rna, Appbp2 rna, ORF61 rna, Mef2d rna, Mkrn1 rna, Tkt rna, Ddx49 rna, Dgkz rna, Amy1 rna, Nat10 rna, Ankzf1 rna, Cabin1 rna, Ptp4a2 rna, Lactb2 rna, Pml rna, Imp3 rna, Polr2d rna, Bst2 rna, Emd rna, 2010204K13Rik rna, D4Wsu53e rna, Lrrc71 rna, Rcl1 rna, Arhgap23 rna, Ahcy rna, Bhlhe40 rna, Cyb5r1 rna, Bag3 rna, Ivns1abp rna, Lphn1 rna, Ak2 rna, Spcs3 rna, Tug1 rna, Nedd8 rna, B4galt1 rna, Pitpnm2 rna, 2410001C21Rik rna, Actc1 rna, Rasal1 rna, Rnf123 rna, TDPOZ1 rna, 1300001I01Rik rna, Xrcc6bp1 rna, Rer1 rna, Cyb5b rna, Pcnp rna, Stmn1 rna, Nup62 rna, Gna11 rna, Ncapd2 rna, Dpp7 rna, Vipas39 rna, Arfgap1 rna, Cd72 rna, Mll2 rna, Klhdc2 rna, Mll3 rna, Rmnd1 rna, 2810008D09Rik rna, Wdr77 rna, Slc35c2 rna, Tlk2 rna, Pdcd6 rna, Irf3 rna, Rgl2 rna, Rrnad1 rna, Clk1 rna, BC005624 rna, Zcchc17 rna, Fermt3 rna, Dync1li1 rna, Ing4 rna, Ace rna, Mettl22 rna, Tef rna, Dnaja3 rna, Pafah1b3 rna, Pdcd11 rna, Atp2a1 rna, Sall1 rna, Ctsa rna, Atg4d rna, Rbm6 rna, Slc25a12 rna, Psmb7 rna, Dctn2 rna, Ino80 rna, Chtop rna, Fbxl3 rna, Bmi1 rna, Csnk1d rna, Arl1 rna, Clcn4-2 rna, Tuba3a rna, Oxct1 rna, Trim25 rna, Tbc1d23 rna, Pnp rna, Mbtd1 rna, Trim11 rna, Akt3 rna, Kif1c rna, Prpsap1 rna, Smap2 rna, Larp1 rna, Olfr456 rna, Supt4h1 rna, Spata2 rna, Uhrf1bp1l rna, Sae1 rna). rna immunoprecipitation, B cell, spleen, PMID 23553835
- Eed interacts with Rps2 (physical association). coimmunoprecipitation, stem cell, embryo, PMID 24457600; affinity chromatography technology, PMID 24457600